Regulon: MntR regulon
Organism: Lactococcus lactis subsp. lactis Il1403
Source: RegPrecise 3
Regulator type: Transcription factor
Regulation mode: repressor
Size: 4 genes in 2 operons
Method: comparative genomics reconstruction; positions are relative to the first gene's start codon
Biological process: Manganese homeostasis
Effector: Manganese ion, (Mn2+)
Regulator family: DtxR
Regulator locus tag: L84767
Regulog: MntR - Streptococcaceae

Regulated operons:
Operon mntB-mntC-mntA
  Site: CAAAATATATTGATTTAATTTT at -87 (score 4.9)
  mntB (L150744): Manganese ABC transporter, ATP-binding protein
  mntC (L149891): Manganese ABC transporter, permease protein
  mntA (L148957): Manganese ABC transporter, substrate-binding protein
Operon mntR
  Site: ATAATTAAATCAAGAAAAGTAA at -31 (score 5.1)
  mntR (L84767): Manganese homeostasis transcriptional regulator MntR, DtxR family
